ModelSEED model template for fungi. Each reaction is followed by the functional roles that bring it into a model.

H+ [outside] + Phenylpropanoate [outside] <=> H+ [inside] + Phenylpropanoate [inside] (rxn10133; conditional)
  requires: Probable 3-phenylpropionic acid transporter

The pathway above is Secondary Metabolism.